iECH74115_1262: Murein Recycling
Organism: Escherichia coli O157:H7 str. EC4115
38 reactions and 29 genes.

1. D-alanine-D-alanine dipeptidase, EC 3.4.13.22
   D-Alanyl-D-alanine + H2O => 2 D-Alanine  (cytosol)
   Genes: ddpX [ECH74115_2100]

2. Murein D,D-endopeptidase (murein3px4p) (periplasm)
   H2O + Two disacharide linked murein units, tripeptide crosslinked tetrapeptide (A2pm->D-ala) (middle of chain) => Two linked disacharide tetrapeptide and tripeptide murein units (uncrosslinked, middle of chain)  (periplasm)
   Genes: dacB [ECH74115_4504] or mepA [ECH74115_3469] or pbpG [ECH74115_3260]

3. Murein lytic transglycosylase (murein4p3p) (periplasm)
   Two linked disacharide tetrapeptide and tripeptide murein units (uncrosslinked, middle of chain) => N-Acetyl-D-glucosamine(anhydrous)N-Acetylmuramyl-tripeptide + N-Acetyl-D-glucosamine(anhydrous)N-Acetylmuramyl-tetrapeptide  (periplasm)
   Genes: mltE [ECH74115_1680] or ECH74115_3794 or mltC [ECH74115_4267] or slt [ECH74115_5907] or mltA [ECH74115_4078] or mltB [ECH74115_3948]

4. N-Acetyl-D-glucosamine(anhydrous)N-Acetylmuramyl-tripeptide amidase (periplasm)
   N-Acetyl-D-glucosamine(anhydrous)N-Acetylmuramyl-tripeptide + H2O => L-alanine-D-glutamate-meso-2,6-diaminoheptanedioate + N-Acetyl-D-glucosamine(anhydrous)N-Acetylmuramic acid  (periplasm)
   Genes: amiA [ECH74115_3665] or amiC [ECH74115_4082] or amiB [ECH74115_5685]

5. Tripeptide (LalaDgluMdap) transport via ABC system (periplasm)
   L-alanine-D-glutamate-meso-2,6-diaminoheptanedioate [periplasm] + ATP [cytosol] + H2O [cytosol] => L-alanine-D-glutamate-meso-2,6-diaminoheptanedioate [cytosol] + ADP [cytosol] + H+ [cytosol] + Phosphate [cytosol]
   Genes: mppA [ECH74115_1977] and oppB [ECH74115_1730] and oppC [ECH74115_1731] and oppD [ECH74115_1732] and oppF [ECH74115_1733]

6. L-alanyl-gamma-D-glutamyl-meso-diaminopimelate hydrolase
   L-alanine-D-glutamate-meso-2,6-diaminoheptanedioate + H2O => Meso-2,6-Diaminoheptanedioate + L-alanine-D-glutamate  (cytosol)
   Genes: ECH74115_1970

7. L-alanyl-gamma-glutamate epimerase, EC 5.1.1.20
   L-alanine-D-glutamate <=> L-alanine-L-glutamate  (cytosol)
   Genes: ECH74115_1971

8. L-alanyl-gamma-L-glutamate peptidase, EC 3.4.13.18
   L-alanine-L-glutamate + H2O => L-Alanine + L-Glutamate  (cytosol)
   Genes: pepD [ECH74115_0282]

9. UDP-N-acetylmuramate:L-alanyl-gamma-D-glutamyl-meso-diaminopimelate ligase
   L-alanine-D-glutamate-meso-2,6-diaminoheptanedioate + ATP + UDP-N-acetylmuramate => ADP + H+ + Phosphate + UDP-N-acetylmuramoyl-L-alanyl-D-gamma-glutamyl-meso-2,6-diaminopimelate  (cytosol)
   Genes: mpl [ECH74115_5752]

10. GlcNAc-anhMurNAc transport in via proton symport (periplasm)
   N-Acetyl-D-glucosamine(anhydrous)N-Acetylmuramic acid [periplasm] + H+ [periplasm] => N-Acetyl-D-glucosamine(anhydrous)N-Acetylmuramic acid [cytosol] + H+ [cytosol]
   Genes: ECH74115_0517

11. N-Acetyl-D-glucosamine(anhydrous)N-Acetylmuramyl beta -1,4-N-acetylglucosaminidase
   N-Acetyl-D-glucosamine(anhydrous)N-Acetylmuramic acid + H2O => N-Acetyl-D-glucosamine + 1,6-anhydrous-N-Acetylmuramate  (cytosol)
   Genes: nagZ [ECH74115_1487]

12. N-acetylglucosamine kinase, EC 2.7.1.59
   N-Acetyl-D-glucosamine + ATP => N-Acetyl-D-glucosamine 6-phosphate + ADP + H+  (cytosol)
   Genes: nagK [ECH74115_1499]

13. 1,6-anhydrous-N-Acetylmuramate kinase
   1,6-anhydrous-N-Acetylmuramate + ATP + H2O => N-acetylmuramate 6-phosphate + ADP + H+  (cytosol)
   Genes: anmK [ECH74115_2352]

14. GlcNAc-anhMurNAc tripeptide transport in via proton symport (periplasm)
   N-Acetyl-D-glucosamine(anhydrous)N-Acetylmuramyl-tripeptide [periplasm] + H+ [periplasm] => N-Acetyl-D-glucosamine(anhydrous)N-Acetylmuramyl-tripeptide [cytosol] + H+ [cytosol]
   Genes: ECH74115_0517

15. N-Acetyl-D-glucosamine(anhydrous)N-Acetylmuramyl-tripeptide amidase
   N-Acetyl-D-glucosamine(anhydrous)N-Acetylmuramyl-tripeptide + H2O => L-alanine-D-glutamate-meso-2,6-diaminoheptanedioate + N-Acetyl-D-glucosamine(anhydrous)N-Acetylmuramic acid  (cytosol)
   Genes: ampD [ECH74115_0116]

16. N-Acetyl-D-glucosamine(anhydrous)N-Acetylmuramyl-tripeptide beta -1,4-N-acetylglucosaminidase
   N-Acetyl-D-glucosamine(anhydrous)N-Acetylmuramyl-tripeptide + H2O => N-Acetyl-D-glucosamine + 1,6-anhydrous-N-Acetylmuramyl-tripeptide  (cytosol)
   Genes: nagZ [ECH74115_1487]

17. Anhydrous-N-Acetylmuramyl-tripeptide amidase
   1,6-anhydrous-N-Acetylmuramyl-tripeptide + H2O => L-alanine-D-glutamate-meso-2,6-diaminoheptanedioate + 1,6-anhydrous-N-Acetylmuramate  (cytosol)
   Genes: ampD [ECH74115_0116]

18. N-Acetyl-D-glucosamine(anhydrous)N-Acetylmuramyl-tetrapeptide amidase (periplasm)
   N-Acetyl-D-glucosamine(anhydrous)N-Acetylmuramyl-tetrapeptide + H2O => L-alanine-D-glutamate-meso-2,6-diaminoheptanedioate-D-alanine + N-Acetyl-D-glucosamine(anhydrous)N-Acetylmuramic acid  (periplasm)
   Genes: amiA [ECH74115_3665] or amiC [ECH74115_4082] or amiB [ECH74115_5685]

19. Tetrapeptide L,D-carboxypeptidase (periplasm)
   L-alanine-D-glutamate-meso-2,6-diaminoheptanedioate-D-alanine + H2O => L-alanine-D-glutamate-meso-2,6-diaminoheptanedioate + D-Alanine  (periplasm)

20. Tetrapeptide (LalaDgluMdapDala) transport via ABC system (periplasm)
   L-alanine-D-glutamate-meso-2,6-diaminoheptanedioate-D-alanine [periplasm] + ATP [cytosol] + H2O [cytosol] => L-alanine-D-glutamate-meso-2,6-diaminoheptanedioate-D-alanine [cytosol] + ADP [cytosol] + H+ [cytosol] + Phosphate [cytosol]
   Genes: oppA [ECH74115_1729] and oppB [ECH74115_1730] and oppC [ECH74115_1731] and oppD [ECH74115_1732] and oppF [ECH74115_1733]

21. Tetrapeptide L,D-carboxypeptidase
   L-alanine-D-glutamate-meso-2,6-diaminoheptanedioate-D-alanine + H2O => L-alanine-D-glutamate-meso-2,6-diaminoheptanedioate + D-Alanine  (cytosol)
   Genes: ldcA [ECH74115_1679]

22. UDP-N-acetylmuramate:L-alanyl-gamma-D-glutamyl-meso-diaminopimelate-D-alanine ligase
   L-alanine-D-glutamate-meso-2,6-diaminoheptanedioate-D-alanine + ATP + UDP-N-acetylmuramate => ADP + H+ + Phosphate + UDP-N-acetylmuramoyl-L-alanyl-D-gamma-glutamyl-meso-2,6-diaminopimelate-D-alanine  (cytosol)
   Genes: mpl [ECH74115_5752]

23. UDP-N-acetylmuramoyl-L-alanyl-D-gamma-glutamyl-meso-2,6-diaminopimelate-D-alanine L,D-carboxypeptidase
   H2O + UDP-N-acetylmuramoyl-L-alanyl-D-gamma-glutamyl-meso-2,6-diaminopimelate-D-alanine => D-Alanine + UDP-N-acetylmuramoyl-L-alanyl-D-gamma-glutamyl-meso-2,6-diaminopimelate  (cytosol)
   Genes: ldcA [ECH74115_1679]

24. N-Acetyl-D-glucosamine(anhydrous)N-Acetylmuramyl-tetrapeptide L,D-carboxypeptidase (periplasmic)
   N-Acetyl-D-glucosamine(anhydrous)N-Acetylmuramyl-tetrapeptide + H2O => D-Alanine + N-Acetyl-D-glucosamine(anhydrous)N-Acetylmuramyl-tripeptide  (periplasm)

25. GlcNAc-anhMurNAc tetrapeptide transport in via proton symport (periplasm)
   N-Acetyl-D-glucosamine(anhydrous)N-Acetylmuramyl-tetrapeptide [periplasm] + H+ [periplasm] => N-Acetyl-D-glucosamine(anhydrous)N-Acetylmuramyl-tetrapeptide [cytosol] + H+ [cytosol]
   Genes: ECH74115_0517

26. N-Acetyl-D-glucosamine(anhydrous)N-Acetylmuramyl-tetrapeptide amidase
   N-Acetyl-D-glucosamine(anhydrous)N-Acetylmuramyl-tetrapeptide + H2O => L-alanine-D-glutamate-meso-2,6-diaminoheptanedioate-D-alanine + N-Acetyl-D-glucosamine(anhydrous)N-Acetylmuramic acid  (cytosol)
   Genes: ampD [ECH74115_0116]

27. N-Acetyl-D-glucosamine(anhydrous)N-Acetylmuramyl-tetrapeptide L,D-carboxypeptidase
   N-Acetyl-D-glucosamine(anhydrous)N-Acetylmuramyl-tetrapeptide + H2O => D-Alanine + N-Acetyl-D-glucosamine(anhydrous)N-Acetylmuramyl-tripeptide  (cytosol)
   Genes: ldcA [ECH74115_1679]

28. N-Acetyl-D-glucosamine(anhydrous)N-Acetylmuramyl-tetrapeptide beta -1,4-N-acetylglucosaminidase
   N-Acetyl-D-glucosamine(anhydrous)N-Acetylmuramyl-tetrapeptide + H2O => N-Acetyl-D-glucosamine + 1,6-anhydrous-N-Acetylmuramyl-tetrapeptide  (cytosol)
   Genes: nagZ [ECH74115_1487]

29. Anhydrous-N-Acetylmuramyl-tetrapeptide amidase
   1,6-anhydrous-N-Acetylmuramyl-tetrapeptide + H2O => L-alanine-D-glutamate-meso-2,6-diaminoheptanedioate-D-alanine + 1,6-anhydrous-N-Acetylmuramate  (cytosol)
   Genes: ampD [ECH74115_0116]

30. Anhydrous-N-Acetylmuramyl-tetrapeptide L,D-carboxypeptidase
   1,6-anhydrous-N-Acetylmuramyl-tetrapeptide + H2O => D-Alanine + 1,6-anhydrous-N-Acetylmuramyl-tripeptide  (cytosol)
   Genes: ldcA [ECH74115_1679]

31. Murein D,D-endopeptidase (murein5px4p) (periplasm)
   H2O + Two disacharide linked murein units, pentapeptide crosslinked tetrapeptide (A2pm->D-ala) (middle of chain) => Two linked disacharide pentapeptide and tetrapeptide murein units (uncrosslinked, middle of chain)  (periplasm)
   Genes: dacB [ECH74115_4504] or mepA [ECH74115_3469] or pbpG [ECH74115_3260]

32. Murein D,D-endopeptidase (murein4px4px4p) (periplasm)
   H2O + Three disacharide linked murein units (tetrapeptide crosslinked tetrapeptide (A2pm->D-ala) & tetrapeptide corsslinked tetrapeptide (A2pm->D-ala)) (middle of chain) => Three disacharide linked murein units (tetrapeptide crosslinked tetrapeptide (A2pm->D-ala), one uncrosslinked tetrapaptide) (middle of chain)  (periplasm)
   Genes: dacB [ECH74115_4504] or mepA [ECH74115_3469] or pbpG [ECH74115_3260]

33. Murein lytic transglycosylase (murein4px4p4p) (periplasm)
   Three disacharide linked murein units (tetrapeptide crosslinked tetrapeptide (A2pm->D-ala), one uncrosslinked tetrapaptide) (middle of chain) => N-Acetyl-D-glucosamine(anhydrous)N-Acetylmuramyl-tetrapeptide + Two disacharide linked murein units, tetrapeptide corsslinked tetrapeptide (A2pm->D-ala) (middle of chain)  (periplasm)
   Genes: mltB [ECH74115_3948] or mltE [ECH74115_1680] or mltC [ECH74115_4267] or ECH74115_3794 or slt [ECH74115_5907] or mltA [ECH74115_4078]

34. Murein D,D-endopeptidase (murein4px4p) (periplasm)
   H2O + Two disacharide linked murein units, tetrapeptide corsslinked tetrapeptide (A2pm->D-ala) (middle of chain) => Two linked disacharide tetrapeptide murein units (uncrosslinked, middle of chain)  (periplasm)
   Genes: dacB [ECH74115_4504] or mepA [ECH74115_3469] or pbpG [ECH74115_3260]

35. Murein lytic transglycosylase (murein4p4p) (periplasm)
   Two linked disacharide tetrapeptide murein units (uncrosslinked, middle of chain) => 2 N-Acetyl-D-glucosamine(anhydrous)N-Acetylmuramyl-tetrapeptide  (periplasm)
   Genes: ECH74115_3794 or mltC [ECH74115_4267] or slt [ECH74115_5907] or mltA [ECH74115_4078] or mltB [ECH74115_3948] or mltE [ECH74115_1680]

36. Murein L,D-endopeptidase (murein3px3p) (periplasm)
   H2O + Two disacharide linked murein units, tripeptide crosslinked tripeptide (A2pm->A2pm) (middle of chain) => Two linked disacharide tripeptide murein units (uncrosslinked, middle of chain)  (periplasm)

37. Murein lytic transglycosylase (murein3p3p) (periplasm)
   Two linked disacharide tripeptide murein units (uncrosslinked, middle of chain) => 2 N-Acetyl-D-glucosamine(anhydrous)N-Acetylmuramyl-tripeptide  (periplasm)
   Genes: mltE [ECH74115_1680] or mltC [ECH74115_4267] or ECH74115_3794 or slt [ECH74115_5907] or mltA [ECH74115_4078] or mltB [ECH74115_3948]

38. Murein L,D-endopeptidase (murein5px3p) (periplasm)
   H2O + Two disacharide linked murein units, pentapeptide corsslinked tripeptide (A2pm->A2pm) (middle of chain) => Two linked disacharide pentapeptide and tripeptide murein units (uncrosslinked, middle of chain)  (periplasm)

Genes: ldcA, oppA, oppB, oppC, oppD, oppF, mppA, nagK, ampD, amiA, amiC, amiB, nagZ, ECH74115_0517, ddpX, ECH74115_1971, anmK, pepD, ECH74115_1970, dacB, mepA, pbpG, ECH74115_3794, mltC, slt, mltA, mltB, mltE, mpl